New Horizons: Does Mineralocorticoid Receptor Activation by Cortisol Cause ATP Release and COVID-19 Complications?
New Horizons: Does Mineralocorticoid Receptor Activation by Cortisol Cause ATP Release and COVID-19 Complications?. Christopher Edwards. J Clin Endocrinol Metab. 2021 Mar;106(3):622-635. PMC7798966, F2

The intracellular signaling pathway associated with angiotensin-(1–7) and its importance in counteracting angiotensin II. ACE, angiotensin-converting enzyme; AT1, angiotensin II type 1 receptor; eNOS, endothelial nitric oxide synthase; MAS, angiotensin (1–7) receptor; NADP, nicotinamide adenine dinucleotide phosphate; NFκB, nuclear factor κ enhancer of activated B cells; ROS, reactive oxygen species.

Text mining of the figure suggests these Homo sapiens genes: AGTR1, ATM, SLC33A1, PGR-AS1, NFKB1, RELA, RELB, REL, NFKB2, ACE2, DECR1, MAS1, NOS3, ENO4
